Pathway figure: Network Pharmacology-Based Study on Irritable Bowel Syndrome Prevention and Treatment Utilizing Shenling Baizhu Powder
Paper: A Network Pharmacology-Based Study on Irritable Bowel Syndrome Prevention and Treatment Utilizing Shenling Baizhu Powder. Meng Meng, et al. Biomed Res Int. 2021;2021:4579850. PMC8632384, F11
Candidate Homo sapiens genes, from OCR of the figure and alias matching: UMPS, JUN, TNF, SELE

Caption: The “drug-molecule-target-pathway” network of SLBZP in treating IBS through the TNF signaling pathway. Note that the green diamond node is the traditional Chinese medicine, the green arrow node is the molecule, the circular node is the target protein, and the hexagonal node is the pathway. The yellow nodes are TNF proteins, related small molecules, and traditional Chinese medicine.
